MNXR156038: Transport of 16Alpha-Hydroxydehydroepiandrosterone, Endoplasmatic Reticulum

Reaction: H(+) (MNXM1) [side 1] + 3beta,16alpha-dihydroxy-androst-5-en-17-one (MNXM2595) [side 1] + ADP (MNXM40333) [side 1] + phosphate (MNXM9) [side 1] = 3beta,16alpha-dihydroxy-androst-5-en-17-one (MNXM2595) [side 2] + ATP (MNXM3) [side 1] + H2O (WATER) [side 1]
Mass and charge balanced. Transport between compartments.
Compounds:
- H(+) (MNXM1; mnx:PROTON), H, charge 1, SMILES [H+]
- 3beta,16alpha-dihydroxy-androst-5-en-17-one (MNXM2595; chebi:27771), C19H28O3, charge 0, SMILES C[C@]12CC[C@H](O)CC1=CC[C@@H]1[C@@H]2CC[C@]2(C)C(=O)[C@H](O)C[C@@H]12
- ADP (MNXM40333; chebi:456216), C10H12N5O10P2, charge -3, SMILES NC1=NC=NC2=C1N=CN2[C@@H]1O[C@H](COP(=O)([O-])OP(=O)([O-])[O-])[C@@H](O)[C@H]1O
- phosphate (MNXM9; chebi:43474), HO4P, charge -2, SMILES [H]OP(=O)([O-])[O-]
- ATP (MNXM3; chebi:30616), C10H12N5O13P3, charge -4, SMILES NC1=NC=NC2=C1N=CN2[C@@H]1O[C@H](COP(=O)([O-])OP(=O)([O-])OP(=O)([O-])[O-])[C@@H](O)[C@H]1O
- H2O (WATER; mnx:WATER), H2O, charge 0, SMILES [H]O[H]

The same reaction in each source database:
- BiGG EANDRSTRNtr (Transport of 16Alpha-Hydroxydehydroepiandrosterone, Endoplasmatic Reticulum): ADP C10H12N5O10P2 [cytosol] + H+ [cytosol] + Phosphate [cytosol] + 16alpha-hydroxydehydroepiandrosterone [cytosol] = ATP C10H12N5O13P3 [cytosol] + H2O H2O [cytosol] + 16alpha-hydroxydehydroepiandrosterone [endoplasmic reticulum]
- VMH EANDRSTRNtr: Water [cytosol] + ATP [cytosol] + 16alpha-hydroxydehydroepiandrosterone [endoplasmic reticulum] => h [cytosol] + ADP [cytosol] + hydrogenphosphate [cytosol] + 16alpha-hydroxydehydroepiandrosterone [cytosol]
